Organism: Pseudomonas aeruginosa PAO1
Location: Cytoplasmic
General function: transposition, DNA-mediated, DNA repair
Specific function: DNA binding, transposase activity

Reactions
IS30-Insertion-Sequences => IS30-with-Integrated-Transposon

Gene Ontology
Function: DNA binding; transposase activity
Process: transposition, DNA-mediated; DNA repair

Protein: probable transposase (PA4797)